Reaction: RNase II degradation substrate mRNA (MNXM21621) = NUC-5-PHOSPHATE (MNXM588197)
Not balanced or not checked.
Compounds:
- RNase II degradation substrate mRNA (MNXM21621; metacycM:RNASE-II-DEGRADATION-SUBSTRATE-MRNA)
- NUC-5-PHOSPHATE (MNXM588197; seedM:cpd29422)

The same reaction in each source database:
- ModelSEED: RNASE-II-DEGRADATION-SUBSTRATE-MRNA = NUC-5-PHOSPHATE

Names: Exoribonuclease II; 3.1.13.1-RXN.d; Ribonuclease II; exoribonuclease II
EC numbers: 3.1.13.1 (exoribonuclease II)
Source identifiers: ModelSEED rxn27550
MetaNetX MNXR178086
